Probable hydrogenase nickel incorporation protein HybF (hybF, b2991, UniProt P0A703)

Organism: Escherichia coli K-12 MG1655
General function: protein maturation
Specific function: Probably plays a role in a hydrogenase nickel cofactor insertion step.

Gene Ontology:
Function: cellular protein modification process; nickel cation binding; protein maturation; zinc ion binding